SLC25A16 (Homo sapiens): relations recorded in Recon X
Pathway Commons derived these pairs by rule from the database's reactions. Any PMIDs belong to those reactions, and may not test the pair.

SLC25A16 catalyses a step that follows the step catalysed by AACS [PMID 12623130, 14598172]; AANAT [PMID 8661026, 11158296, 14598172, 17242360, 32234503]; ACAA2 [PMID 7649996, 7775433, 7923814, 9469587, 9568246, 9819701 and 7 more]; ACAT1 [PMID 676035, 14598172]; ACAT2 [PMID 7911016, 9380443, 11158296, 14598172, 17242360, 32234503]; ACOT12 [PMID 6109001, 11158296, 11696000, 14598172, 15638818, 16423998 and 14 more]; ACOT2 [PMID 9153233, 10092594, 10578051, 10817395, 10944470, 11013297 and 5 more]; ACOT6 [PMID 9153233, 10092594, 10578051, 10817395, 10944470, 11013297 and 5 more]; ACOT7 [PMID 9153233, 10092594, 10578051, 10817395, 10944470, 11013297 and 20 more]; ACP2 [PMID 3741411, 6884990, 10884298, 12239217, 12543708, 14598172 and 1 more]; ACP3 [PMID 3741411, 6884990, 10884298, 12239217, 12543708, 14598172 and 1 more]; ACP5 [PMID 3741411, 6884990, 10884298, 12239217, 12543708, 14598172 and 1 more]; ACP6 [PMID 3741411, 6884990, 10884298, 12239217, 12543708, 14598172 and 1 more]; ACSL1 [PMID 9784915, 10479480, 10675551, 11707336, 14598172, 15292367]; ACSL3 [PMID 9784915, 10479480, 10675551, 11707336, 14598172, 15292367]; ACSL4 [PMID 9784915, 10479480, 10675551, 11707336, 14598172, 15292367]; ACSL5 [PMID 9784915, 10479480, 10675551, 11707336, 14598172]; ADH1A [PMID 14598172]; ADH1B [PMID 14598172]; ADH1C [PMID 14598172]; ADH4 [PMID 14598172]; ADH5 [PMID 14598172]; ADH6 [PMID 14598172]; ADH7 [PMID 14598172]; AGPAT1 [PMID 9212163, 9461603, 11158296, 14598172, 15367102, 16495223 and 9 more].
SLC25A16 catalyses a step that follows the step catalysed by AGPAT2 [PMID 9212163, 9461603, 11158296, 14598172, 15367102, 16495223 and 9 more]; AGPAT4 [PMID 9212163, 9461603, 11158296, 14598172, 15367102, 16495223 and 9 more]; AGPAT5 [PMID 9212163, 9461603, 11158296, 14598172, 15367102, 16495223 and 10 more]; ALAS1 [PMID 2263504, 14598172]; ALAS2 [PMID 2263504, 14598172]; ALDH1A3 [PMID 6884990, 12810727, 14598172]; ALDH3A1 [PMID 6884990, 12810727, 14598172]; ALDH3B1 [PMID 6884990, 12810727, 14598172]; ALDH3B2 [PMID 6884990, 12810727, 14598172]; ALPG [PMID 3741411, 6884990, 10884298, 12239217, 12543708, 14598172 and 1 more]; ALPI [PMID 3741411, 6884990, 10884298, 12239217, 12543708, 14598172 and 1 more]; ALPL [PMID 3741411, 6884990, 10884298, 12239217, 12543708, 14598172 and 1 more]; ALPP [PMID 3741411, 6884990, 10884298, 12239217, 12543708, 14598172 and 1 more]; BAAT [PMID 2037576, 8034703, 9153233, 10092594, 10578051, 10817395 and 14 more]; BCKDHB [PMID 2699399, 9665099, 14598172]; CHAT [PMID 1339386, 10861222, 11158296, 14598172, 17242360, 32234503]; COASY [PMID 11158296, 11923312, 11994049, 14514684, 14598172, 17242360 and 1 more]; CPT1A [PMID 44, 1988962, 3955080, 7551818, 7977144, 8214594 and 41 more]; CPT1B [PMID 44, 1988962, 3955080, 7551818, 7977144, 8214594 and 41 more]; CPT1C [PMID 44, 1988962, 3955080, 7551818, 7977144, 8214594 and 31 more]; CPT2 [PMID 44, 1988962, 3955080, 7551818, 7977144, 8214594 and 31 more]; CRAT [PMID 3759988, 11257506, 14598172]; CS [PMID 9933076, 14598172, 16006620]; DGAT1 [PMID 9756920, 11158296, 11481335, 11672446, 14521909, 14598172 and 3 more]; DGAT2 [PMID 9756920, 11158296, 11481335, 11672446, 14521909, 14598172 and 3 more].
SLC25A16 catalyses a step that follows the step catalysed by ECHS1 [PMID 8188708, 11580916, 14598172]; ELOVL4 [PMID 11138005, 11158296, 14598172, 15189125, 16036915, 17242360 and 2 more]; ENPP1 [PMID 1121274, 1679347, 3194209, 3741411, 6378901, 6884990 and 6 more]; ENTPD1 [PMID 7592562, 11923312, 11994049, 13163064, 14598172, 15893380]; ENTPD3 [PMID 7592562, 11923312, 11994049, 13163064, 14598172, 15893380]; ENTPD8 [PMID 7592562, 11923312, 11994049, 13163064, 14598172, 15893380]; FASN [PMID 2669958, 11158296, 11756679, 12689621, 14598172, 15507492 and 2 more]; GCAT [PMID 2263504, 10712613, 14598172]; GLYAT [PMID 657530, 3707752, 10079066, 10903396, 11406611, 14598172]; GNPAT [PMID 8186247, 9459311, 10553003, 11158296, 14598172, 17242360 and 1 more]; GNPNAT1 [PMID 11158296, 14598172, 17242360, 18675810, 32234503]; GPAT4 [PMID 9212163, 9461603, 11158296, 14598172, 15367102, 16495223 and 11 more]; GPD2 [PMID 1924964, 2009071, 2884217, 7341659, 10843999, 14598172]; HADHB [PMID 7649996, 7775433, 7923814, 9469587, 9568246, 9819701 and 7 more]; HIBCH [PMID 8824301, 14598172]; HMGCR [PMID 1967820, 6833883, 10698924, 11158296, 14598172, 17015489 and 3 more]; HMGCS1 [PMID 1358203, 7913309, 11158296, 14598172, 17242360, 32234503]; HMGCS2 [PMID 1358203, 7893153, 14598172]; IDH1 [PMID 1735445, 1988962, 2355017, 6361812, 7892212, 14598172]; IDH2 [PMID 1735445, 1988962, 2355017, 6361812, 7892212, 14598172]; LEFTY1 [PMID 438652, 6173037, 10749848, 10884298, 14598172, 15026425]; MCAT [PMID 12882974, 14598172]; MCCC1 [PMID 7059658, 14598172]; MCCC2 [PMID 7059658, 14598172]; MOGAT1 [PMID 11158296, 12618427, 12824082, 14598172, 14970677, 17242360 and 2 more].
SLC25A16 catalyses a step that follows the step catalysed by MOGAT2 [PMID 11158296, 12618427, 12824082, 14598172, 14970677, 17242360 and 2 more]; NAGS [PMID 7126172, 8898873, 12459178, 12594532, 14598172]; NUDT12 [PMID 3741411, 6884990, 10884298, 12239217, 12543708, 14598172 and 1 more]; PANK1 [PMID 1121274, 1679347, 3194209, 6378901, 8241273, 14598172]; PANK2 [PMID 1121274, 1679347, 3194209, 6378901, 8241273, 14598172]; PANK3 [PMID 1121274, 1679347, 3194209, 6378901, 8241273, 14598172]; PANK4 [PMID 1121274, 1679347, 3194209, 6378901, 8241273, 14598172]; PIGW [PMID 11158296, 14517336, 14598172, 17242360, 32234503]; PYCR1 [PMID 438652, 6173037, 10749848, 10884298, 14598172, 15026425]; PYCR2 [PMID 438652, 6173037, 10749848, 10884298, 14598172, 15026425]; PYCR3 [PMID 438652, 6173037, 10749848, 10884298, 14598172, 15026425]; SAT1 [PMID 1985966, 8360194, 11158296, 12803540, 14598172, 15784477 and 2 more]; SAT2 [PMID 12803540, 14598172]; SCD [PMID 8076640, 9620315, 14598172]; SCD5 [PMID 8076640, 9620315, 14598172]; SCP2 [PMID 10706581, 14598172]; SDS [PMID 34392, 6151837, 7696329, 11322891, 12545200, 14598172 and 1 more]; SLC27A2 [PMID 14598172]; SLC33A1 [PMID 14598172]; SOAT1 [PMID 8049197, 8407899, 9756920, 10438503, 11158296, 11584272 and 6 more]; SOAT2 [PMID 8049197, 8407899, 9756920, 10438503, 11158296, 11584272 and 5 more]; SPR [PMID 1735445, 1988962, 2355017, 6361812, 7892212, 14598172]; SPTLC1 [PMID 9363775, 10722674, 11158296, 14598172, 17023427, 17242360 and 11 more]; SPTLC2 [PMID 9363775, 10722674, 11158296, 14598172, 17023427, 17242360 and 11 more]; SUCLA2 [PMID 9765291, 13783048, 14598172].
SLC25A16 catalyses a step that follows the step catalysed by SUCLG1 [PMID 9765291, 13783048, 14598172]; SUCLG2 [PMID 9765291, 13783048, 14598172]; TUBA8 [PMID 8188708, 11580916, 14598172].
SLC25A16 catalyses a step that precedes the step catalysed by AACS [PMID 10843999, 12623130, 14598172]; ACAA2 [PMID 7649996, 7775433, 7923814, 9469587, 9568246, 9819701 and 9 more]; ACADM [PMID 2565344, 3035565, 9819701, 14598172, 20195903, 20490924]; ACADS [PMID 2565344, 3035565, 14598172, 20195903, 20490924]; ACADVL [PMID 14598172, 20195903, 20490924]; ACAT1 [PMID 676035, 3709573, 11158296, 14598172, 17242360, 17371050 and 1 more]; ACAT2 [PMID 14598172]; ACLY [PMID 2295639, 14598172]; ACOT12 [PMID 238571, 2901103, 10843999, 14086739, 14598172]; ACOT2 [PMID 9153233, 10092594, 10578051, 10817395, 10944470, 11013297 and 5 more]; ACOT6 [PMID 9153233, 10092594, 10578051, 10817395, 10944470, 11013297 and 5 more]; ACOT7 [PMID 9153233, 10092594, 10578051, 10817395, 10944470, 11013297 and 5 more]; ACP2 [PMID 3741411, 6884990, 10884298, 12239217, 12543708, 14598172 and 1 more]; ACP3 [PMID 3741411, 6884990, 10884298, 12239217, 12543708, 14598172 and 1 more]; ACP5 [PMID 3741411, 6884990, 10884298, 12239217, 12543708, 14598172 and 1 more]; ACP6 [PMID 3741411, 6884990, 10884298, 12239217, 12543708, 14598172 and 1 more]; ACSBG2 [PMID 14598172, 16868315, 17762044]; ACSL1 [PMID 1531127, 9784915, 10479480, 10675551, 11707336, 14598172 and 1 more]; ACSL3 [PMID 1531127, 9784915, 10479480, 10675551, 11707336, 14598172 and 1 more]; ACSL4 [PMID 9784915, 10479480, 10675551, 11707336, 14598172, 15292367]; ACSL5 [PMID 1531127, 9784915, 10479480, 10675551, 11707336, 14598172]; ACSM1 [PMID 3297476, 10434065, 11158296, 11470804, 12616642, 14598172 and 2 more]; ACSS1 [PMID 4326157, 11150295, 11158296, 14598172, 16788062, 17242360 and 2 more]; ACSS2 [PMID 10843999, 12623130, 14598172]; ADH1A [PMID 14598172].
SLC25A16 catalyses a step that precedes the step catalysed by ADH1B [PMID 14598172]; ADH1C [PMID 14598172]; ADH4 [PMID 14598172]; ADH5 [PMID 14598172]; ADH6 [PMID 14598172]; ADH7 [PMID 14598172]; ALDH1A3 [PMID 6884990, 12810727, 14598172]; ALDH3A1 [PMID 6884990, 12810727, 14598172]; ALDH3B1 [PMID 6884990, 12810727, 14598172]; ALDH3B2 [PMID 6884990, 12810727, 14598172]; ALDH6A1 [PMID 1527093, 6418146, 10947204, 11158296, 14598172, 17242360 and 1 more]; ALPG [PMID 3741411, 6884990, 10884298, 12239217, 12543708, 14598172 and 1 more]; ALPI [PMID 3741411, 6884990, 10884298, 12239217, 12543708, 14598172 and 1 more]; ALPL [PMID 3741411, 6884990, 10884298, 12239217, 12543708, 14598172 and 1 more]; ALPP [PMID 3741411, 6884990, 10884298, 12239217, 12543708, 14598172 and 1 more]; BAAT [PMID 9153233, 10092594, 10578051, 10817395, 10884298, 10944470 and 7 more]; BCKDHA [PMID 1429740, 2188967, 2914958, 7918575, 10745006, 11158296 and 5 more]; BCKDHB [PMID 1429740, 2188967, 2699399, 2914958, 7918575, 9665099 and 7 more]; CHAT [PMID 10861222, 14598172]; CPT1A [PMID 44, 3955080, 7551818, 7977144, 8214594, 8491807 and 29 more]; CPT1B [PMID 44, 3955080, 7551818, 7977144, 8214594, 8491807 and 29 more]; CPT1C [PMID 44, 3955080, 7551818, 7977144, 8214594, 8491807 and 29 more]; CPT2 [PMID 44, 1528846, 1988962, 3955080, 7551818, 7711730 and 36 more]; CRAT [PMID 3759988, 11257506, 14598172]; DBT [PMID 1429740, 2188967, 2914958, 7918575, 10745006, 11158296 and 5 more].
SLC25A16 catalyses a step that precedes the step catalysed by DLD [PMID 1429740, 1542694, 2188967, 2914958, 3174635, 7918575 and 16 more]; DLST [PMID 1542694, 2188967, 8076640, 9727038, 11158296, 11752427 and 6 more]; ECHS1 [PMID 14598172, 20195903, 20490924]; ENPP1 [PMID 1121274, 1679347, 3194209, 3741411, 6378901, 6884990 and 6 more]; ENTPD1 [PMID 7592562, 14598172]; ENTPD3 [PMID 7592562, 14598172]; ENTPD8 [PMID 7592562, 14598172]; FASN [PMID 11756679, 14598172, 15507492]; GCAT [PMID 3536927, 10712613, 11158296, 14598172, 17242360, 32234503]; GLYAT [PMID 657530, 3707752, 10079066, 10903396, 11406611, 14598172]; GLYCTK [PMID 4561013, 12815048, 14598172]; GMPS [PMID 4073493, 14598172]; GPD2 [PMID 1924964, 2009071, 2884217, 7341659, 10843999, 14598172]; HADH [PMID 14598172, 20195903, 20490924]; HADHB [PMID 1550553, 7649996, 7775433, 7923814, 9469587, 9568246 and 13 more]; IDH1 [PMID 1735445, 1988962, 2355017, 6361812, 7892212, 14598172]; IDH2 [PMID 1735445, 1988962, 2355017, 6361812, 7892212, 14598172]; LEFTY1 [PMID 438652, 6173037, 10749848, 10884298, 14598172, 15026425]; MCAT [PMID 12882974, 14598172]; MCCC1 [PMID 7059658, 14598172]; MCCC2 [PMID 7059658, 14598172]; NAGS [PMID 7126172, 8898873, 12459178, 12594532, 14598172]; NUDT12 [PMID 3741411, 6884990, 10884298, 12239217, 12543708, 14598172 and 1 more]; OGDH [PMID 1542694, 8076640, 11158296, 14598172, 17242360, 30929736 and 2 more]; PANK1 [PMID 1121274, 1679347, 3194209, 6378901, 8241273, 14598172].
SLC25A16 catalyses a step that precedes the step catalysed by PANK2 [PMID 1121274, 1679347, 3194209, 6378901, 8241273, 14598172]; PANK3 [PMID 1121274, 1679347, 3194209, 6378901, 8241273, 14598172]; PANK4 [PMID 1121274, 1679347, 3194209, 6378901, 8241273, 14598172]; PDHA1 [PMID 3174635, 9045657, 11158296, 12372595, 14598172, 16049940 and 3 more]; PDHA2 [PMID 3174635, 9045657, 11158296, 12372595, 14598172, 16049940 and 3 more]; PDHB [PMID 3174635, 9045657, 11158296, 12372595, 14598172, 16049940 and 3 more]; PDHX [PMID 1542694, 3174635, 9045657, 11158296, 12372595, 14598172 and 4 more]; PYCR1 [PMID 438652, 6173037, 10749848, 10884298, 14598172, 15026425]; PYCR2 [PMID 438652, 6173037, 10749848, 10884298, 14598172, 15026425]; PYCR3 [PMID 438652, 6173037, 10749848, 10884298, 14598172, 15026425]; SCD [PMID 8076640, 9620315, 14598172]; SCD5 [PMID 8076640, 9620315, 14598172]; SCP2 [PMID 10706581, 14598172]; SLC27A2 [PMID 11591435, 14598172, 16357361, 16868315, 17495600, 17901542]; SLC27A3 [PMID 11158296, 14598172, 15469937, 16357361, 16868315, 17242360 and 4 more]; SLC27A4 [PMID 9, 2009, 10518211, 12856180, 14598172, 16357361 and 4 more]; SLC27A5 [PMID 14598172, 16357361, 16868315, 17495600, 17901542]; SLC27A6 [PMID 14598172, 16357361, 16868315, 17495600, 17901542]; SPR [PMID 1735445, 1988962, 2355017, 6361812, 7892212, 14598172]; SUCLA2 [PMID 9765291, 13783048, 14598172]; SUCLG1 [PMID 9765291, 13783048, 14598172]; SUCLG2 [PMID 9765291, 13783048, 14598172].
SLC25A16 controls transport of the chemical coenzyme A(4-) [PMID 11158296, 14598172, 17242360, 32234503].